Left side:
- a quinone [1,4-benzoquinones]: CHEBI:132124; formula C6O2R4, charge 0; SMILES [1*]C1=C([2*])C(=O)C([3*])=C([4*])C1=O
- NADH [NADH(2−)]: CHEBI:57945; formula C21H27N7O14P2, charge -2; SMILES NC(=O)C1=CN([C@@H]2O[C@H](COP(=O)([O-])OP(=O)([O-])OC[C@H]3O[C@@H](n4cnc5c(N)ncnc54)[C@H](O)[C@@H]3O)[C@@H](O)[C@H]2O)C=CC1
- 5 x H(+) [hydron] (inside): CHEBI:15378; formula H, charge 1; SMILES [H+]
Right side:
- a quinol [hydroquinones]: CHEBI:24646; formula C6H2O2R4, charge 0; SMILES [1*]c1c([2*])c(O)c([3*])c([4*])c1O
- NAD(+) [NAD(1−)]: CHEBI:57540; formula C21H26N7O14P2, charge -1; SMILES NC(=O)c1ccc[n+]([C@@H]2O[C@H](COP(=O)([O-])OP(=O)([O-])OC[C@H]3O[C@@H](n4cnc5c(N)ncnc54)[C@H](O)[C@@H]3O)[C@@H](O)[C@H]2O)c1
- 4 x H(+) [hydron] (outside): CHEBI:15378; formula H, charge 1; SMILES [H+]
Reaction SMILES (left to right): [1*]C1=C([2*])C(=O)C([3*])=C([4*])C1=O.NC(=O)C1=CN([C@@H]2O[C@H](COP(=O)([O-])OP(=O)([O-])OC[C@H]3O[C@@H](N4C=NC5=C4N=CN=C5N)[C@H](O)[C@@H]3O)[C@@H](O)[C@H]2O)C=CC1.[H+].[H+].[H+].[H+].[H+]>>[1*]C1=C(O)C([4*])=C([3*])C(O)=C1[2*].NC(=O)C1=CC=C[N+]([C@@H]2O[C@H](COP(=O)([O-])OP(=O)([O-])OC[C@H]3O[C@@H](N4C=NC5=C4N=CN=C5N)[C@H](O)[C@@H]3O)[C@@H](O)[C@H]2O)=C1.[H+].[H+].[H+].[H+]
Status: approved, transport across a membrane, chemically balanced.

- Shewanella oneidensis (strain ATCC 700550 / JCM 31522 / CIP 106686 / LMG 19005 / NCIMB 14063 / MR-1): nuoA, NADH-quinone oxidoreductase subunit A (Q8EI29; by sequence model); nuoB, NADH-quinone oxidoreductase subunit B (Q8EI30; by sequence model); nuoC, NADH-quinone oxidoreductase subunit C/D (Q8EI31; by sequence model); nuoG, NADH-quinone oxidoreductase subunit G (Q8EI34); nuoH, NADH-quinone oxidoreductase subunit H (Q8EI35; by sequence model); nuoI, NADH-quinone oxidoreductase subunit I (Q8EI36; by sequence model); nuoK, NADH-quinone oxidoreductase subunit K (Q8EI38; by sequence model)
- Shewanella woodyi (strain ATCC 51908 / MS32): nuoB, NADH-quinone oxidoreductase subunit B (B1KJU9; by sequence model); nuoC, NADH-quinone oxidoreductase subunit C/D (B1KJV0; by sequence model); nuoI, NADH-quinone oxidoreductase subunit I (B1KJV5; by sequence model); nuoK, NADH-quinone oxidoreductase subunit K (B1KJV7; by sequence model); nuoN, NADH-quinone oxidoreductase subunit N (B1KJW0; by sequence model)
- Shigella boydii serotype 18 (strain CDC 3083-94 / BS512): nuoN, NADH-quinone oxidoreductase subunit N (B2TW57; by sequence model); nuoK, NADH-quinone oxidoreductase subunit K (B2TW60; by sequence model); nuoH, NADH-quinone oxidoreductase subunit H (B2TW63; by sequence model); nuoC, NADH-quinone oxidoreductase subunit C/D (B2TW67; by sequence model); nuoB, NADH-quinone oxidoreductase subunit B (B2TW68; by sequence model); nuoA, NADH-quinone oxidoreductase subunit A (B2TW69; by sequence model)
- Shigella boydii serotype 4 (strain Sb227): nuoA, NADH-quinone oxidoreductase subunit A (Q31YH3; by sequence model); nuoB, NADH-quinone oxidoreductase subunit B (Q31YH4; by sequence model); nuoC, NADH-quinone oxidoreductase subunit C/D (Q31YH5; by sequence model); nuoH, NADH-quinone oxidoreductase subunit H (Q31YH9; by sequence model); nuoI, NADH-quinone oxidoreductase subunit I (Q31YI0; by sequence model); nuoK, NADH-quinone oxidoreductase subunit K (Q31YI2; by sequence model); nuoN, NADH-quinone oxidoreductase subunit N (Q31YI5; by sequence model)
- Shigella dysenteriae serotype 1 (strain Sd197): nuoA, NADH-quinone oxidoreductase subunit A (Q32DQ1; by sequence model); nuoB, NADH-quinone oxidoreductase subunit B (Q32DQ2; by sequence model); nuoC, NADH-quinone oxidoreductase subunit C/D (Q32DQ3; by sequence model); nuoH, NADH-quinone oxidoreductase subunit H (Q32DQ7; by sequence model); nuoI, NADH-quinone oxidoreductase subunit I (Q32DQ8; by sequence model); nuoK, NADH-quinone oxidoreductase subunit K (Q32DR0; by sequence model); nuoN, NADH-quinone oxidoreductase subunit N (Q32DR3; by sequence model)
- Shigella flexneri: nuoA, NADH-quinone oxidoreductase subunit A (P0AFC6; by sequence model); nuoB, NADH-quinone oxidoreductase subunit B (P0AFD0; by sequence model); nuoE, NADH-quinone oxidoreductase subunit E (P0AFD3); nuoI, NADH-quinone oxidoreductase subunit I (P0AFD9); nuoJ, NADH-quinone oxidoreductase subunit J (P0AFE3); nuoK, NADH-quinone oxidoreductase subunit K (P0AFE7; by sequence model); nuoG, NADH-quinone oxidoreductase subunit G (Q7UC56); nuoC, NADH-quinone oxidoreductase subunit C/D (Q83QS6; by sequence model); nuoH, NADH-quinone oxidoreductase subunit H (Q83QS9; by sequence model); nuoN, NADH-quinone oxidoreductase subunit N (Q83QT2; by sequence model)
- Shigella flexneri serotype 5b (strain 8401): nuoA, NADH-quinone oxidoreductase subunit A (Q0T2J9; by sequence model); nuoB, NADH-quinone oxidoreductase subunit B (Q0T2K0; by sequence model); nuoC, NADH-quinone oxidoreductase subunit C/D (Q0T2K1; by sequence model); nuoH, NADH-quinone oxidoreductase subunit H (Q0T2K5; by sequence model); nuoI, NADH-quinone oxidoreductase subunit I (Q0T2K6; by sequence model); nuoK, NADH-quinone oxidoreductase subunit K (Q0T2K8; by sequence model)
- Shigella sonnei (strain Ss046): nuoA, NADH-quinone oxidoreductase subunit A (Q3YZS2; by sequence model); nuoB, NADH-quinone oxidoreductase subunit B (Q3YZS3; by sequence model); nuoC, NADH-quinone oxidoreductase subunit C/D (Q3YZS4; by sequence model); nuoH, NADH-quinone oxidoreductase subunit H (Q3YZS8; by sequence model); nuoI, NADH-quinone oxidoreductase subunit I (Q3YZS9; by sequence model); nuoK, NADH-quinone oxidoreductase subunit K (Q3YZT1; by sequence model); nuoN, NADH-quinone oxidoreductase subunit N (Q3YZT4; by sequence model)
- Sinorhizobium fredii (strain NBRC 101917 / NGR234): nuoK1, NADH-quinone oxidoreductase subunit K 1 (C3MA67; by sequence model); nuoK2, NADH-quinone oxidoreductase subunit K 2 (C3MEY7; by sequence model)
- Sinorhizobium medicae (strain WSM419) (Ensifer medicae): nuoB, NADH-quinone oxidoreductase subunit B (A6U7W4; by sequence model); nuoC, NADH-quinone oxidoreductase subunit C (A6U7W5; by sequence model); nuoD1, NADH-quinone oxidoreductase subunit D 1 (A6U7W6; by sequence model); nuoK1, NADH-quinone oxidoreductase subunit K 1 (A6U7X5; by sequence model); nuoD2, NADH-quinone oxidoreductase subunit D 2 (A6UFK4; by sequence model); nuoK2, NADH-quinone oxidoreductase subunit K 2 (A6UFL3; by sequence model)
- Sodalis glossinidius (strain morsitans): nuoA, NADH-quinone oxidoreductase subunit A (Q2NSJ9; by sequence model); nuoB, NADH-quinone oxidoreductase subunit B (Q2NSK0; by sequence model); nuoC, NADH-quinone oxidoreductase subunit C/D (Q2NSK1; by sequence model); nuoH, NADH-quinone oxidoreductase subunit H (Q2NSK5; by sequence model); nuoI, NADH-quinone oxidoreductase subunit I (Q2NSK6; by sequence model); nuoK, NADH-quinone oxidoreductase subunit K (Q2NSK8; by sequence model); nuoN, NADH-quinone oxidoreductase subunit N (Q2NSL1; by sequence model)
- Solibacter usitatus (strain Ellin6076): nuoH2, NADH-quinone oxidoreductase subunit H 2 (Q01UN2; by sequence model); nuoN2, NADH-quinone oxidoreductase subunit N 2 (Q01UN3; by sequence model); nuoK2, NADH-quinone oxidoreductase subunit K 2 (Q01UN6; by sequence model); nuoI2, NADH-quinone oxidoreductase subunit I 2 (Q01UN8; by sequence model); nuoD2, NADH-quinone oxidoreductase subunit D 2 (Q01UN9; by sequence model); nuoB2, NADH-quinone oxidoreductase subunit B 2 (Q01VP7; by sequence model); nuoI1, NADH-quinone oxidoreductase subunit I 1 (Q01ZR8; by sequence model); nuoB1, NADH-quinone oxidoreductase subunit B 1 (Q020B6; by sequence model); nuoN1, NADH-quinone oxidoreductase subunit N 1 (Q02CT1; by sequence model); nuoK1, NADH-quinone oxidoreductase subunit K 1 (Q02CT4; by sequence model); nuoH1, NADH-quinone oxidoreductase subunit H 1 (Q02CT6; by sequence model); nuoD1, NADH-quinone oxidoreductase subunit D 1 (Q02CU0; by sequence model); nuoA, NADH-quinone oxidoreductase subunit A (Q02CU2; by sequence model)
- Solidesulfovibrio magneticus (strain ATCC 700980 / DSM 13731 / RS-1) (Desulfovibrio magneticus): nuoN2, NADH-quinone oxidoreductase subunit N 2 (C4XGW8; by sequence model); nuoN1, NADH-quinone oxidoreductase subunit N 1 (C4XMN1; by sequence model); nuoK, NADH-quinone oxidoreductase subunit K (C4XMN4; by sequence model)
- Sorangium cellulosum (strain So ce56) (Polyangium cellulosum (strain So ce56)): nuoN1, NADH-quinone oxidoreductase subunit N 1 (A9EX55; by sequence model); nuoK, NADH-quinone oxidoreductase subunit K (A9EX69; by sequence model); nuoN2, NADH-quinone oxidoreductase subunit N 2 (A9F575; by sequence model); nuoB2, NADH-quinone oxidoreductase subunit B 2 (A9G9S9; by sequence model); nuoD2, NADH-quinone oxidoreductase subunit D 2 (A9G9T3; by sequence model); nuoB1, NADH-quinone oxidoreductase subunit B 1 (A9GUX6; by sequence model); nuoD1, NADH-quinone oxidoreductase subunit D 1 (A9GUZ1; by sequence model)
- Sphingopyxis alaskensis (strain DSM 13593 / LMG 18877 / RB2256) (Sphingomonas alaskensis): nuoB, NADH-quinone oxidoreductase subunit B (Q1GTJ8; by sequence model); nuoD, NADH-quinone oxidoreductase subunit D (Q1GTK0; by sequence model); nuoH, NADH-quinone oxidoreductase subunit H (Q1GTK6; by sequence model); nuoI, NADH-quinone oxidoreductase subunit I (Q1GTK7; by sequence model); nuoK, NADH-quinone oxidoreductase subunit K (Q1GTK9; by sequence model); nuoN, NADH-quinone oxidoreductase subunit N (Q1GTL2; by sequence model)
- Stenotrophomonas maltophilia (strain K279a): nuoK, NADH-quinone oxidoreductase subunit K (B2FN96; by sequence model); nuoD, NADH-quinone oxidoreductase subunit D (B2FNX6; by sequence model); nuoC, NADH-quinone oxidoreductase subunit C (B2FNX7; by sequence model); nuoB, NADH-quinone oxidoreductase subunit B (B2FNX8; by sequence model)
- Stenotrophomonas maltophilia (strain R551-3): nuoD1, NADH-quinone oxidoreductase subunit D 1 (B4SJH6; by sequence model); nuoK, NADH-quinone oxidoreductase subunit K (B4SQS6; by sequence model); nuoD2, NADH-quinone oxidoreductase subunit D 2 (B4SQT3; by sequence model); nuoC, NADH-quinone oxidoreductase subunit C (B4SQT4; by sequence model); nuoB, NADH-quinone oxidoreductase subunit B (B4SQT5; by sequence model)
- Streptomyces avermitilis (strain ATCC 31267 / DSM 46492 / JCM 5070 / NBRC 14893 / NCIMB 12804 / NRRL 8165 / MA-4680): nuoK2, NADH-quinone oxidoreductase subunit K 2 (Q82DT1; by sequence model); nuoI2, NADH-quinone oxidoreductase subunit I 2 (Q82DT3; by sequence model); nuoB2, NADH-quinone oxidoreductase subunit B 2 (Q82DT6); nuoK1, NADH-quinone oxidoreductase subunit K 1 (Q82DX1; by sequence model); nuoI1, NADH-quinone oxidoreductase subunit I 1 (Q82DX3; by sequence model); nuoH, NADH-quinone oxidoreductase subunit H (Q82DX4; by sequence model); nuoD1, NADH-quinone oxidoreductase subunit D 1 (Q82DX8; by sequence model); nuoB1, NADH-quinone oxidoreductase subunit B 1 (Q82DY0; by sequence model); nuoD2, NADH-quinone oxidoreductase subunit D 2 (Q82ED7; by sequence model)
- Streptomyces coelicolor (strain ATCC BAA-471 / A3(2) / M145): nuoK1, NADH-quinone oxidoreductase subunit K 1 (Q9F2V6; by sequence model); nuoI2, NADH-quinone oxidoreductase subunit I 2 (Q9F2V8; by sequence model); nuoB2, NADH-quinone oxidoreductase subunit B 2 (Q9F2W1; by sequence model); nuoD1, NADH-quinone oxidoreductase subunit D 1 (Q9X853; by sequence model); nuoB1, NADH-quinone oxidoreductase subunit B 1 (Q9XAQ5; by sequence model); nuoC, NADH-quinone oxidoreductase subunit C (Q9XAQ6; by sequence model); nuoD2, NADH-quinone oxidoreductase subunit D 2 (Q9XAQ7; by sequence model); nuoF, NADH-quinone oxidoreductase subunit F (Q9XAQ9); nuoG, NADH-quinone oxidoreductase subunit G (Q9XAR0); nuoH, NADH-quinone oxidoreductase subunit H (Q9XAR1; by sequence model); nuoI1, NADH-quinone oxidoreductase subunit I 1 (Q9XAR2; by sequence model); nuoK2, NADH-quinone oxidoreductase subunit K 2 (Q9XAR4; by sequence model); nuoL, NADH-quinone oxidoreductase subunit L (Q9XAR5)
- Streptomyces griseus subsp. griseus (strain JCM 4626 / CBS 651.72 / NBRC 13350 / KCC S-0626 / ISP 5235): nuoD2, NADH-quinone oxidoreductase subunit D 2 (B1VSH7; by sequence model); nuoN1, NADH-quinone oxidoreductase subunit N 1 (B1VSR0; by sequence model); nuoN2, NADH-quinone oxidoreductase subunit N 2 (B1W4V1; by sequence model); nuoK2, NADH-quinone oxidoreductase subunit K 2 (B1W4V4; by sequence model); nuoB2, NADH-quinone oxidoreductase subunit B 2 (B1W4V9; by sequence model); nuoN3, NADH-quinone oxidoreductase subunit N 3 (B1W506; by sequence model); nuoK1, NADH-quinone oxidoreductase subunit K 1 (B1W509; by sequence model); nuoD1, NADH-quinone oxidoreductase subunit D 1 (B1W516; by sequence model); nuoB1, NADH-quinone oxidoreductase subunit B 1 (B1W518; by sequence model)
- Sulfurihydrogenibium azorense (strain DSM 15241 / OCM 825 / Az-Fu1): nuoK, NADH-quinone oxidoreductase subunit K (C1DT39; by sequence model)
- Sulfurihydrogenibium sp. (strain YO3AOP1): nuoC, NADH-quinone oxidoreductase subunit C/D (B2V8J2; by sequence model); nuoK, NADH-quinone oxidoreductase subunit K (B2V983; by sequence model); nuoB, NADH-quinone oxidoreductase subunit B (B2V988; by sequence model)
- Sulfurimonas denitrificans (strain ATCC 33889 / DSM 1251) (Thiomicrospira denitrificans (strain ATCC 33889 / DSM 1251)): nuoB, NADH-quinone oxidoreductase subunit B (Q30PH9; by sequence model); nuoD, NADH-quinone oxidoreductase subunit D (Q30PI1; by sequence model); nuoH, NADH-quinone oxidoreductase subunit H (Q30PI6; by sequence model); nuoI, NADH-quinone oxidoreductase subunit I (Q30PI7; by sequence model); nuoK, NADH-quinone oxidoreductase subunit K (Q30PI9; by sequence model); nuoN, NADH-quinone oxidoreductase subunit N (Q30PJ2; by sequence model)
- Sulfurovum sp. (strain NBC37-1): nuoN, NADH-quinone oxidoreductase subunit N (A6QCE9; by sequence model); nuoK, NADH-quinone oxidoreductase subunit K (A6QCF2; by sequence model); nuoD, NADH-quinone oxidoreductase subunit D (A6QCG0; by sequence model); nuoB, NADH-quinone oxidoreductase subunit B (A6QCG2; by sequence model)
- Symbiobacterium thermophilum (strain DSM 24528 / JCM 14929 / IAM 14863 / T): nuoB2, NADH-quinone oxidoreductase subunit B 2 (Q67KN6; by sequence model); nuoD2, NADH-quinone oxidoreductase subunit D 2 (Q67KN9; by sequence model); nuoH2, NADH-quinone oxidoreductase subunit H 2 (Q67KP0; by sequence model); nuoI2, NADH-quinone oxidoreductase subunit I 2 (Q67KP1; by sequence model); nuoK2, NADH-quinone oxidoreductase subunit K 2 (Q67KP3; by sequence model); nuoN2, NADH-quinone oxidoreductase subunit N 2 (Q67KP6; by sequence model); nuoN1, NADH-quinone oxidoreductase subunit N 1 (Q67P10; by sequence model); nuoK1, NADH-quinone oxidoreductase subunit K 1 (Q67P12; by sequence model); nuoI1, NADH-quinone oxidoreductase subunit I 1 (Q67P14; by sequence model); nuoH1, NADH-quinone oxidoreductase subunit H 1 (Q67P15; by sequence model); nuoD1, NADH-quinone oxidoreductase subunit D 1 (Q67P19; by sequence model); nuoB1, NADH-quinone oxidoreductase subunit B 1 (Q67P21; by sequence model)
- Syntrophobacter fumaroxidans (strain DSM 10017 / MPOB): nuoD, NADH-quinone oxidoreductase subunit D (A0LEQ1; by sequence model); nuoH1, NADH-quinone oxidoreductase subunit H 1 (A0LEQ2; by sequence model); nuoI1, NADH-quinone oxidoreductase subunit I 1 (A0LEQ3; by sequence model); nuoK1, NADH-quinone oxidoreductase subunit K 1 (A0LEQ5; by sequence model); nuoN1, NADH-quinone oxidoreductase subunit N 1 (A0LEQ8; by sequence model); nuoN2, NADH-quinone oxidoreductase subunit N 2 (A0LJL8; by sequence model); nuoK2, NADH-quinone oxidoreductase subunit K 2 (A0LJM1; by sequence model); nuoI2, NADH-quinone oxidoreductase subunit I 2 (A0LJM3; by sequence model); nuoH2, NADH-quinone oxidoreductase subunit H 2 (A0LJM4; by sequence model); nuoBCD, NADH-quinone oxidoreductase subunit B/C/D (A0LJM5); nuoA, NADH-quinone oxidoreductase subunit A (A0LJM6; by sequence model)
- Syntrophotalea carbinolica (strain DSM 2380 / NBRC 103641 / GraBd1) (Pelobacter carbinolicus): nuoN, NADH-quinone oxidoreductase subunit N (Q3A815; by sequence model); nuoK, NADH-quinone oxidoreductase subunit K (Q3A818; by sequence model); nuoI, NADH-quinone oxidoreductase subunit I (Q3A820; by sequence model); nuoH, NADH-quinone oxidoreductase subunit H (Q3A821; by sequence model); nuoBCD, NADH-quinone oxidoreductase subunit B/C/D (Q3A825); nuoA, NADH-quinone oxidoreductase subunit A (Q3A826; by sequence model)
- Thermobifida fusca (strain YX): nuoB, NADH-quinone oxidoreductase subunit B (Q47LE5; by sequence model); nuoD, NADH-quinone oxidoreductase subunit D (Q47LE7; by sequence model); nuoH, NADH-quinone oxidoreductase subunit H (Q47LF1; by sequence model); nuoI, NADH-quinone oxidoreductase subunit I (Q47LF2; by sequence model); nuoK, NADH-quinone oxidoreductase subunit K (Q47LF4; by sequence model); nuoN, NADH-quinone oxidoreductase subunit N (Q47LF7; by sequence model)
- Thermodesulfovibrio yellowstonii (strain ATCC 51303 / DSM 11347 / YP87): nuoB1, NADH-quinone oxidoreductase subunit B 1 (B5YKI3; by sequence model); nuoD1, NADH-quinone oxidoreductase subunit D 1 (B5YKI5; by sequence model); nuoK, NADH-quinone oxidoreductase subunit K (B5YKI9; by sequence model); nuoN1, NADH-quinone oxidoreductase subunit N 1 (B5YKJ2; by sequence model); nuoN2, NADH-quinone oxidoreductase subunit N 2 (B5YL23; by sequence model); nuoD2, NADH-quinone oxidoreductase subunit D 2 (B5YL34; by sequence model); nuoB2, NADH-quinone oxidoreductase subunit B 2 (B5YL35; by sequence model)
- Thermomicrobium roseum (strain ATCC 27502 / DSM 5159 / P-2): nuoB, NADH-quinone oxidoreductase subunit B (B9L170; by sequence model); nuoH, NADH-quinone oxidoreductase subunit H (B9L173; by sequence model); nuoK, NADH-quinone oxidoreductase subunit K (B9L175; by sequence model); nuoN, NADH-quinone oxidoreductase subunit N (B9L178; by sequence model)
- Thermosipho melanesiensis (strain DSM 12029 / CIP 104789 / BI429): nuoD, NADH-quinone oxidoreductase subunit D (A6LMC4; by sequence model)
- Thermus thermophilus (strain ATCC BAA-163 / DSM 7039 / HB27): nuoB, NADH-quinone oxidoreductase subunit B (Q72GC9); nuoC, NADH-quinone oxidoreductase subunit C (Q72GD0; by sequence model); nuoD, NADH-quinone oxidoreductase subunit D (Q72GD1); nuoH, NADH-quinone oxidoreductase subunit H (Q72GD5; by sequence model); nuoI, NADH-quinone oxidoreductase subunit I (Q72GD6; by sequence model); nuoK, NADH-quinone oxidoreductase subunit K (Q72GD8; by sequence model)
- Thioalkalivibrio sulfidiphilus (strain HL-EbGR7): nuoB, NADH-quinone oxidoreductase subunit B (B8GNY6; by sequence model); nuoC, NADH-quinone oxidoreductase subunit C (B8GNY7; by sequence model); nuoK, NADH-quinone oxidoreductase subunit K (B8GNZ5; by sequence model); nuoN, NADH-quinone oxidoreductase subunit N (B8GNZ8; by sequence model)
- Thiobacillus denitrificans (strain ATCC 25259 / T1): nuoC, NADH-quinone oxidoreductase subunit C (Q3SEX6; by sequence model); nuoB, NADH-quinone oxidoreductase subunit B (Q3SEX7; by sequence model); nuoN, NADH-quinone oxidoreductase subunit N (Q3SJP4; by sequence model); nuoK, NADH-quinone oxidoreductase subunit K (Q3SJP7; by sequence model); nuoI, NADH-quinone oxidoreductase subunit I (Q3SJP9; by sequence model); nuoH, NADH-quinone oxidoreductase subunit H (Q3SJQ0; by sequence model); nuoD, NADH-quinone oxidoreductase subunit D (Q3SJQ4; by sequence model)
- Tolumonas auensis (strain DSM 9187 / NBRC 110442 / TA 4): nuoB, NADH-quinone oxidoreductase subunit B (C4LB32; by sequence model); nuoI, NADH-quinone oxidoreductase subunit I (C4LB38; by sequence model); nuoK, NADH-quinone oxidoreductase subunit K (C4LB40; by sequence model); nuoN, NADH-quinone oxidoreductase subunit N (C4LB43; by sequence model)
- Trichlorobacter lovleyi (strain ATCC BAA-1151 / DSM 17278 / SZ) (Geobacter lovleyi): nuoN, NADH-quinone oxidoreductase subunit N (B3E9V6; by sequence model); nuoK, NADH-quinone oxidoreductase subunit K (B3E9V9; by sequence model); nuoD, NADH-quinone oxidoreductase subunit D (B3E9W6; by sequence model); nuoC, NADH-quinone oxidoreductase subunit C (B3E9W7; by sequence model); nuoB, NADH-quinone oxidoreductase subunit B (B3E9W8; by sequence model); nuoA, NADH-quinone oxidoreductase subunit A (B3E9W9; by sequence model)
- Variovorax paradoxus (strain S110): nuoK, NADH-quinone oxidoreductase subunit K (C5CT10; by sequence model); nuoB, NADH-quinone oxidoreductase subunit B (C5CT19; by sequence model)
- Verminephrobacter eiseniae (strain EF01-2): nuoI, NADH-quinone oxidoreductase subunit I (A1WLN6; by sequence model); nuoH, NADH-quinone oxidoreductase subunit H (A1WLN7; by sequence model); nuoD, NADH-quinone oxidoreductase subunit D (A1WLP1; by sequence model); nuoC, NADH-quinone oxidoreductase subunit C (A1WLP2; by sequence model); nuoB, NADH-quinone oxidoreductase subunit B (A1WLP3; by sequence model); nuoA, NADH-quinone oxidoreductase subunit A (A1WLP4; by sequence model)
- Vesicomyosocius okutanii subsp. Calyptogena okutanii (strain HA): nuoB, NADH-quinone oxidoreductase subunit B (A5CXF8; by sequence model); nuoC, NADH-quinone oxidoreductase subunit C (A5CXF9; by sequence model); nuoD, NADH-quinone oxidoreductase subunit D (A5CXG0; by sequence model); nuoH, NADH-quinone oxidoreductase subunit H (A5CXG4; by sequence model); nuoI, NADH-quinone oxidoreductase subunit I (A5CXG5; by sequence model)
- Wolbachia pipientis subsp. Culex pipiens (strain wPip): nuoD, NADH-quinone oxidoreductase subunit D (B3CLH1; by sequence model); nuoB, NADH-quinone oxidoreductase subunit B (B3CM42; by sequence model)
- Wolbachia pipientis wMel: nuoB, NADH-quinone oxidoreductase subunit B (Q73G42; by sequence model); nuoI, NADH-quinone oxidoreductase subunit I (Q73GH4; by sequence model); nuoD, NADH-quinone oxidoreductase subunit D (Q73HJ8; by sequence model); nuoH, NADH-quinone oxidoreductase subunit H (Q73IK1; by sequence model)
- Wolbachia sp. subsp. Brugia malayi (strain TRS): nuoN, NADH-quinone oxidoreductase subunit N (Q5GS15; by sequence model); nuoI, NADH-quinone oxidoreductase subunit I (Q5GSG5; by sequence model); nuoH, NADH-quinone oxidoreductase subunit H (Q5GSR1; by sequence model); nuoC, NADH-quinone oxidoreductase subunit C (Q5GT42; by sequence model); nuoB, NADH-quinone oxidoreductase subunit B (Q5GT43; by sequence model); nuoD, NADH-quinone oxidoreductase subunit D (Q5GTF8; by sequence model)
- Wolbachia sp. subsp. Drosophila simulans (strain wRi): nuoB, NADH-quinone oxidoreductase subunit B (C0R4Y2; by sequence model)
- Wolinella succinogenes (strain ATCC 29543 / DSM 1740 / CCUG 13145 / JCM 31913 / LMG 7466 / NCTC 11488 / FDC 602W) (Vibrio succinogenes): nuoN, NADH-quinone oxidoreductase subunit N (Q7MA37; by sequence model); nuoK, NADH-quinone oxidoreductase subunit K (Q7MA40; by sequence model); nuoI, NADH-quinone oxidoreductase subunit I (Q7MA42; by sequence model); nuoH, NADH-quinone oxidoreductase subunit H (Q7MA43; by sequence model); nuoD, NADH-quinone oxidoreductase subunit D (Q7MA48; by sequence model); nuoB, NADH-quinone oxidoreductase subunit B (Q7MA50; by sequence model)
- Xanthobacter versatilis: nuoK, NADH-quinone oxidoreductase subunit K (A7IP97; by sequence model); nuoI, NADH-quinone oxidoreductase subunit I (A7IP99; by sequence model); nuoD, NADH-quinone oxidoreductase subunit D (A7IPA4; by sequence model); nuoC, NADH-quinone oxidoreductase subunit C (A7IPA5; by sequence model); nuoB, NADH-quinone oxidoreductase subunit B (A7IPA6; by sequence model)
- Xanthomonas campestris pv. campestris (strain 8004): nuoK, NADH-quinone oxidoreductase subunit K (Q4UWA8; by sequence model); nuoI, NADH-quinone oxidoreductase subunit I (Q4UWB0; by sequence model); nuoH, NADH-quinone oxidoreductase subunit H (Q4UWB1; by sequence model); nuoD, NADH-quinone oxidoreductase subunit D (Q4UWB5; by sequence model); nuoC, NADH-quinone oxidoreductase subunit C (Q4UWB6; by sequence model); nuoB, NADH-quinone oxidoreductase subunit B (Q4UWB7; by sequence model)
- Xanthomonas campestris pv. campestris (strain ATCC 33913 / DSM 3586 / NCPPB 528 / LMG 568 / P 25): nuoK, NADH-quinone oxidoreductase subunit K (Q7CLR2; by sequence model); nuoB, NADH-quinone oxidoreductase subunit B (Q8P7T3; by sequence model); nuoC, NADH-quinone oxidoreductase subunit C (Q8P7T4; by sequence model); nuoD, NADH-quinone oxidoreductase subunit D (Q8P7T5; by sequence model); nuoH, NADH-quinone oxidoreductase subunit H (Q8P7T9; by sequence model); nuoI, NADH-quinone oxidoreductase subunit I (Q8P7U0; by sequence model)
- Xanthomonas campestris pv. campestris (strain B100): nuoB, NADH-quinone oxidoreductase subunit B (B0RR99; by sequence model); nuoC, NADH-quinone oxidoreductase subunit C (B0RRA0; by sequence model); nuoD, NADH-quinone oxidoreductase subunit D (B0RRA1; by sequence model); nuoH, NADH-quinone oxidoreductase subunit H (B0RRA5; by sequence model); nuoK, NADH-quinone oxidoreductase subunit K (B0RRA8; by sequence model)
- Xanthomonas citri pv. citri (strain 306): nuoK, NADH-quinone oxidoreductase subunit K (Q8NL19; by sequence model); nuoB, NADH-quinone oxidoreductase subunit B (Q8PJ41; by sequence model); nuoC, NADH-quinone oxidoreductase subunit C (Q8PJ42; by sequence model); nuoD, NADH-quinone oxidoreductase subunit D (Q8PJ43; by sequence model); nuoH, NADH-quinone oxidoreductase subunit H (Q8PJ47; by sequence model); nuoI, NADH-quinone oxidoreductase subunit I (Q8PJ48; by sequence model)
- Xanthomonas euvesicatoria pv. vesicatoria (strain 85-10) (Xanthomonas campestris pv. vesicatoria): nuoB, NADH-quinone oxidoreductase subunit B (Q3BRN0; by sequence model); nuoC, NADH-quinone oxidoreductase subunit C (Q3BRN1; by sequence model); nuoD, NADH-quinone oxidoreductase subunit D (Q3BRN2; by sequence model); nuoH, NADH-quinone oxidoreductase subunit H (Q3BRN6; by sequence model); nuoI, NADH-quinone oxidoreductase subunit I (Q3BRN7; by sequence model); nuoK, NADH-quinone oxidoreductase subunit K (Q3BRN9; by sequence model); nuoN, NADH-quinone oxidoreductase subunit N (Q3BRP2; by sequence model)
- Xanthomonas oryzae pv. oryzae (strain KACC10331 / KXO85): nuoB, NADH-quinone oxidoreductase subunit B (Q5GXT2; by sequence model); nuoC, NADH-quinone oxidoreductase subunit C (Q5GXT3; by sequence model); nuoD, NADH-quinone oxidoreductase subunit D (Q5GXT4; by sequence model); nuoH, NADH-quinone oxidoreductase subunit H (Q5GXT9; by sequence model); nuoI, NADH-quinone oxidoreductase subunit I (Q5GXU0; by sequence model); nuoK, NADH-quinone oxidoreductase subunit K (Q5GXU2; by sequence model)
- Xanthomonas oryzae pv. oryzae (strain MAFF 311018): nuoB, NADH-quinone oxidoreductase subunit B (Q2P0V6; by sequence model); nuoC, NADH-quinone oxidoreductase subunit C (Q2P0V7; by sequence model); nuoD, NADH-quinone oxidoreductase subunit D (Q2P0V8; by sequence model); nuoH, NADH-quinone oxidoreductase subunit H (Q2P0W2; by sequence model); nuoI, NADH-quinone oxidoreductase subunit I (Q2P0W3; by sequence model); nuoK, NADH-quinone oxidoreductase subunit K (Q2P0W5; by sequence model)
- Xanthomonas oryzae pv. oryzae (strain PXO99A): nuoK, NADH-quinone oxidoreductase subunit K (B2SVK9; by sequence model); nuoH, NADH-quinone oxidoreductase subunit H (B2SVL2; by sequence model); nuoD, NADH-quinone oxidoreductase subunit D (B2SVL6; by sequence model); nuoC, NADH-quinone oxidoreductase subunit C (B2SVL7; by sequence model); nuoB, NADH-quinone oxidoreductase subunit B (B2SVL8; by sequence model)
- Xylella fastidiosa (strain 9a5c): nuoK, NADH-quinone oxidoreductase subunit K (Q9PGI5; by sequence model); nuoI, NADH-quinone oxidoreductase subunit I (Q9PGI7; by sequence model); nuoH, NADH-quinone oxidoreductase subunit H (Q9PGI8; by sequence model); nuoD, NADH-quinone oxidoreductase subunit D (Q9PGJ2; by sequence model); nuoC, NADH-quinone oxidoreductase subunit C (Q9PGJ3; by sequence model); nuoB, NADH-quinone oxidoreductase subunit B (Q9PGJ4; by sequence model)
- Xylella fastidiosa (strain M12): nuoB, NADH-quinone oxidoreductase subunit B (B0U1W6; by sequence model); nuoC, NADH-quinone oxidoreductase subunit C (B0U1W7; by sequence model); nuoD, NADH-quinone oxidoreductase subunit D (B0U1W8; by sequence model); nuoH, NADH-quinone oxidoreductase subunit H (B0U1X2; by sequence model)
- Xylella fastidiosa (strain M23): nuoB, NADH-quinone oxidoreductase subunit B (B2I785; by sequence model); nuoC, NADH-quinone oxidoreductase subunit C (B2I786; by sequence model); nuoD, NADH-quinone oxidoreductase subunit D (B2I787; by sequence model); nuoH, NADH-quinone oxidoreductase subunit H (B2I791; by sequence model)
- Xylella fastidiosa (strain Temecula1 / ATCC 700964): nuoK, NADH-quinone oxidoreductase subunit K (Q87EP5; by sequence model); nuoI, NADH-quinone oxidoreductase subunit I (Q87EP7; by sequence model); nuoH, NADH-quinone oxidoreductase subunit H (Q87EP8; by sequence model); nuoD, NADH-quinone oxidoreductase subunit D (Q87EQ2; by sequence model); nuoC, NADH-quinone oxidoreductase subunit C (Q87EQ3; by sequence model); nuoB, NADH-quinone oxidoreductase subunit B (Q87EQ4; by sequence model)
- Yersinia enterocolitica serotype O:8 / biotype 1B (strain NCTC 13174 / 8081): nuoA, NADH-quinone oxidoreductase subunit A (A1JLG0; by sequence model); nuoB, NADH-quinone oxidoreductase subunit B (A1JLG4; by sequence model); nuoC, NADH-quinone oxidoreductase subunit C/D (A1JLG6; by sequence model); nuoH, NADH-quinone oxidoreductase subunit H (A1JLH7; by sequence model); nuoI, NADH-quinone oxidoreductase subunit I (A1JLI2; by sequence model); nuoK, NADH-quinone oxidoreductase subunit K (A1JLI8; by sequence model); nuoN, NADH-quinone oxidoreductase subunit N (A1JLL1; by sequence model)
- Yersinia pestis: nuoA, NADH-quinone oxidoreductase subunit A (Q0WDX2; by sequence model); nuoN, NADH-quinone oxidoreductase subunit N (Q7CJ84; by sequence model); nuoK, NADH-quinone oxidoreductase subunit K (Q7CJ87; by sequence model); nuoI, NADH-quinone oxidoreductase subunit I (Q7CJ89; by sequence model); nuoC, NADH-quinone oxidoreductase subunit C/D (Q7CJ92; by sequence model); nuoB, NADH-quinone oxidoreductase subunit B (Q7CJ93; by sequence model); nuoG, NADH-quinone oxidoreductase subunit G (Q8ZDL2); nuoH, NADH-quinone oxidoreductase subunit H (Q8ZDL3; by sequence model)
- Yersinia pestis (strain Pestoides F): nuoN, NADH-quinone oxidoreductase subunit N (A4TM24; by sequence model); nuoK, NADH-quinone oxidoreductase subunit K (A4TM27; by sequence model); nuoI, NADH-quinone oxidoreductase subunit I (A4TM29; by sequence model); nuoH, NADH-quinone oxidoreductase subunit H (A4TM30; by sequence model); nuoC, NADH-quinone oxidoreductase subunit C/D (A4TM34; by sequence model); nuoB, NADH-quinone oxidoreductase subunit B (A4TM35; by sequence model); nuoA, NADH-quinone oxidoreductase subunit A (A4TM36; by sequence model)
- Yersinia pestis bv. Antiqua (strain Angola): nuoN, NADH-quinone oxidoreductase subunit N (A9R6K9; by sequence model); nuoK, NADH-quinone oxidoreductase subunit K (A9R6L2; by sequence model); nuoI, NADH-quinone oxidoreductase subunit I (A9R6L4; by sequence model); nuoH, NADH-quinone oxidoreductase subunit H (A9R6L5; by sequence model); nuoC, NADH-quinone oxidoreductase subunit C/D (A9R6L8; by sequence model); nuoB, NADH-quinone oxidoreductase subunit B (A9R6L9; by sequence model); nuoA, NADH-quinone oxidoreductase subunit A (A9R6M0; by sequence model)
- Yersinia pestis bv. Antiqua (strain Antiqua): nuoA, NADH-quinone oxidoreductase subunit A (Q1C6A9; by sequence model); nuoB, NADH-quinone oxidoreductase subunit B (Q1C6B0; by sequence model); nuoC, NADH-quinone oxidoreductase subunit C/D (Q1C6B1; by sequence model); nuoH, NADH-quinone oxidoreductase subunit H (Q1C6B5; by sequence model); nuoI, NADH-quinone oxidoreductase subunit I (Q1C6B6; by sequence model); nuoK, NADH-quinone oxidoreductase subunit K (Q1C6B8; by sequence model); nuoN, NADH-quinone oxidoreductase subunit N (Q1C6C1; by sequence model)
- Yersinia pestis bv. Antiqua (strain Nepal516): nuoA, NADH-quinone oxidoreductase subunit A (Q1CHQ1; by sequence model); nuoB, NADH-quinone oxidoreductase subunit B (Q1CHQ2; by sequence model); nuoC, NADH-quinone oxidoreductase subunit C/D (Q1CHQ3; by sequence model); nuoH, NADH-quinone oxidoreductase subunit H (Q1CHQ7; by sequence model); nuoI, NADH-quinone oxidoreductase subunit I (Q1CHQ8; by sequence model); nuoK, NADH-quinone oxidoreductase subunit K (Q1CHR0; by sequence model); nuoN, NADH-quinone oxidoreductase subunit N (Q1CHR3; by sequence model)
- Yersinia pseudotuberculosis serotype I (strain IP32953): nuoA, NADH-quinone oxidoreductase subunit A (Q669A0; by sequence model); nuoB, NADH-quinone oxidoreductase subunit B (Q669A1; by sequence model); nuoC, NADH-quinone oxidoreductase subunit C/D (Q669A2; by sequence model); nuoH, NADH-quinone oxidoreductase subunit H (Q669A6; by sequence model); nuoI, NADH-quinone oxidoreductase subunit I (Q669A7; by sequence model); nuoK, NADH-quinone oxidoreductase subunit K (Q669A9; by sequence model); nuoN, NADH-quinone oxidoreductase subunit N (Q669B2; by sequence model)
- Yersinia pseudotuberculosis serotype IB (strain PB1/+): nuoN, NADH-quinone oxidoreductase subunit N (B2K809; by sequence model); nuoK, NADH-quinone oxidoreductase subunit K (B2K812; by sequence model); nuoI, NADH-quinone oxidoreductase subunit I (B2K814; by sequence model); nuoH, NADH-quinone oxidoreductase subunit H (B2K815; by sequence model); nuoC, NADH-quinone oxidoreductase subunit C/D (B2K819; by sequence model); nuoB, NADH-quinone oxidoreductase subunit B (B2K820; by sequence model); nuoA, NADH-quinone oxidoreductase subunit A (B2K821; by sequence model)
- Yersinia pseudotuberculosis serotype O:1b (strain IP 31758): nuoA, NADH-quinone oxidoreductase subunit A (A7FGQ5; by sequence model); nuoB, NADH-quinone oxidoreductase subunit B (A7FGQ6; by sequence model); nuoC, NADH-quinone oxidoreductase subunit C/D (A7FGQ7; by sequence model); nuoH, NADH-quinone oxidoreductase subunit H (A7FGR0; by sequence model); nuoI, NADH-quinone oxidoreductase subunit I (A7FGR1; by sequence model); nuoK, NADH-quinone oxidoreductase subunit K (A7FGR3; by sequence model); nuoN, NADH-quinone oxidoreductase subunit N (A7FGR6; by sequence model)
- Yersinia pseudotuberculosis serotype O:3 (strain YPIII): nuoA, NADH-quinone oxidoreductase subunit A (B1JGL3; by sequence model); nuoB, NADH-quinone oxidoreductase subunit B (B1JGL4; by sequence model); nuoC, NADH-quinone oxidoreductase subunit C/D (B1JGL5; by sequence model); nuoH, NADH-quinone oxidoreductase subunit H (B1JGL9; by sequence model); nuoI, NADH-quinone oxidoreductase subunit I (B1JGM0; by sequence model); nuoK, NADH-quinone oxidoreductase subunit K (B1JGM2; by sequence model); nuoN, NADH-quinone oxidoreductase subunit N (B1JGM5; by sequence model)

Literature: PMID:16469879

These participants make up RHEA:57888: a quinone + NADH + 5 H(+)(in) = a quinol + NAD(+) + 4 H(+)(out)
General form of 1 reaction(s):
- a ubiquinone + NADH + 5 H(+)(in) = a ubiquinol + NAD(+) + 4 H(+)(out) (RHEA:29091) (part 7 of 7)
